SynGO synapse annotation of Ncam1
Organism: Rattus norvegicus
Type: Gene Ontology causal activity model
Rationale: An NCAM-positive terminal emerges from a preterminal axon that is also NCAM immunoreactive and forms a synapse with a spine. 6/2/2018 PIm - Based on the known transmembrane topology of the protein, the "integral component of ... membrane" term was chosen.. Experimental description: Figure legend Figure 6. Immunoreactive NCAM axons in the adult rat caudate nucleus.

Annotated activities:
1. activity of Ncam1 [electron microscopy, immunodetection assay: PMID 2592994]
   occurs in: presynaptic membrane (part of glutamatergic synapse (part of caudate-putamen)) [PMID 2592994]

Gene products: Ncam1